Statin pathway
Bos taurus pathway, WikiPathways WP1041
This pathway was inferred from Homo sapiens pathway WP430 with a 90.0% conversion rate.
Classified as: cardiovascular system disease; statin drug pathway; enterocyte; hepatocyte

Statins inhibit endogenous cholesterol production by competitive inhibition of HMG-CoA reductase (HMGCR), the enzyme that catalyzes conversion of HMG-CoA to mevalonate, an early rate-limiting step in cholesterol synthesis. This pathway delineates genes involved in statin pharmacogenomics, including genes involved in mediating the effects of statins on plasma lipoprotein metabolism.

How the pathway is wired (the order is not curated; it follows the arrows of the diagram):
1. Acetyl-CoA is converted to Mevalonate (catalysed by HMGCR (itself inhibited by Statin))
2. Mevalonate is converted to Squalene (catalysed by FDFT1)
3. Squalene is converted to Cholesterol (catalysed by SQLE)
4. Cholesterol is converted to Cholic Acid (catalysed by CYP7A1)
5. Cholesterol is converted to Cholesterol ester (catalysed by SOAT1)
6. Cholesterol ester -- PDIA2:MTTP complex
7. DAG leads to Triglyceride (also taking part, side not shown in the drawing: Acyl-CoA, Phospholipid; catalysed by DGAT1)
8. Triglyceride -- PDIA2:MTTP complex
9. Fatty acid leads to Acyl-CoA (catalysed by ACSS1)
10. Phospholipid -- PDIA2:MTTP complex
11. VLDL is converted to IDL (catalysed by LPL)
12. VLDL <=> HDL
13. IDL is converted to Cholesterol
14. IDL is converted to LDL (catalysed by LIPC)
15. LDL is converted to Cholesterol
16. HDL is converted to Cholesterol
17. HDL <=> IDL (catalysed by CETP)
18. Lipoproteins is converted to HDL (catalysed by APOA1:PLTP:APOA2 complex)
19. Lipoproteins is converted to HDL (catalysed by APOA4)
20. Cholesterol -- ABCA1
21. cell leads to Cholesterol (dashed line)
22. Cholesterol is converted to HDL (catalysed by LCAT)
23. Cholesterol -- Group object (ABCG8, ABCG5)
24. (bta-mir-33a (MIR33A), bta-mir-33b (MIR33B)) inhibits ABCA1
25. ABCA1 leads to Cholesterol (dashed line)

Also drawn, without a connecting line: LRP1; LDLR; SCARB1; APOE; APOC2; APOC1; APOC3; APOB; APOA5

Members (30): ABCA1, ABCG8, APOA1, APOA4, APOC2, MIR33A, APOC3, APOC1, APOA5, CYP7A1, SCARB1, PLTP, ABCG5, APOA2, LCAT, LDLR, APOB, DGAT1, LPL, MIR33B, SQLE, LIPC, SOAT1, APOE, LRP1, FDFT1, PDIA2, ACSS1, HMGCR, MTTP

Compounds: Cholesterol (CAS 57-88-5), Squalene (HMDB0000256), Acyl-CoA (HMDB0003419), Phospholipid (KEGG Compound C00865), DAG (KEGG Compound C00165), VLDL (CHEBI:39027), Cholesterol ester (KEGG Compound C02530), Statin (CHEBI:87631), Acetyl-CoA (HMDB0001206), IDL (KEGG Compound C01834), Lipoproteins (CHEBI:6495), Mevalonate (CHEBI:25350), HDL (CHEBI:39025), Fatty acid (KEGG Compound C00162), Cholic Acid (CAS 81-25-4), LDL (CHEBI:39026), Triglyceride (KEGG Compound C00422)

Diagram labels: Liver cell; Plasma; Peripheral tissues; Enterocyte
References:
- Chen H et al. (2000) Direct effects of statins on cells primarily involved in atherosclerosis. Hypertens Res. PMID 10770267
- Wetterau JR et al. (1997) Microsomal triglyceride transfer protein. Biochim Biophys Acta. PMID 9106493